Organism: Homo sapiens

Regulation collected from pathway and interaction resources:
1. TP53 (Cellular tumor antigen p53) inhibits [this gene product] [HINT, IntAct, Wang; PMID 20591429, 23796514, 31837246]
2. Signalling regulators without a cited paper, each activates [this gene product]: TNF [Wang]
3. NFKB1 complex induces transcription of [this gene product] [ExTRI, GEREDB, NTNU.Curated, TRRUST; PMID 12859951, 18714402, 18753141]
4. NFKB1+NFKB2 complex induces transcription of [this gene product] [ExTRI, GEREDB, NTNU.Curated, TRRUST; PMID 12859951, 18714402, 18753141]
5. NFKB1+REL complex induces transcription of [this gene product] [ExTRI, GEREDB, NTNU.Curated, TRRUST; PMID 12859951, 18714402, 18753141]
6. NFKB1+RELA complex induces transcription of [this gene product] [ExTRI, GEREDB, NTNU.Curated, TRRUST; PMID 12859951, 18714402, 18753141]
7. NFKB1+RELB complex induces transcription of [this gene product] [ExTRI, GEREDB, NTNU.Curated, TRRUST; PMID 12859951, 18714402, 18753141]
8. NFKB2 complex induces transcription of [this gene product] [ExTRI, GEREDB, NTNU.Curated, TRRUST; PMID 12859951, 18714402, 18753141]
9. NFKB2+REL complex induces transcription of [this gene product] [ExTRI, GEREDB, NTNU.Curated, TRRUST; PMID 12859951, 18714402, 18753141]
10. NFKB2+RELA complex induces transcription of [this gene product] [ExTRI, GEREDB, NTNU.Curated, TRRUST; PMID 12859951, 18714402, 18753141]
11. NFKB2+RELB complex induces transcription of [this gene product] [ExTRI, GEREDB, NTNU.Curated, TRRUST; PMID 12859951, 18714402, 18753141]
12. REL complex induces transcription of [this gene product] [ExTRI, GEREDB, NTNU.Curated, TRRUST; PMID 12859951, 18714402, 18753141]
13. RELA complex induces transcription of [this gene product] [ExTRI, GEREDB, NTNU.Curated, TRRUST; PMID 12859951, 18714402, 18753141]
14. RELA+RELB complex induces transcription of [this gene product] [ExTRI, GEREDB, NTNU.Curated, TRRUST; PMID 12859951, 18714402, 18753141]
15. RELB complex induces transcription of [this gene product] [ExTRI, GEREDB, NTNU.Curated, TRRUST; PMID 12859951, 18714402, 18753141]
16. REL+RELA complex induces transcription of [this gene product] [ExTRI, GEREDB, NTNU.Curated, TRRUST; PMID 12859951, 18714402, 18753141]
17. REL+RELB complex induces transcription of [this gene product] [ExTRI, GEREDB, NTNU.Curated, TRRUST; PMID 12859951, 18714402, 18753141]
18. USF1 (Upstream stimulatory factor 1) induces transcription of [this gene product] [DoRothEA-A, ExTRI, HTRI, HTRIdb, RegNetwork, SIGNOR, TRED, TRRUST, DoRothEA confidence A; PMID 11118618, 15878395, 17495951]
19. RELA (Transcription factor p65) induces transcription of [this gene product] [ExTRI, GEREDB, NTNU.Curated, RegNetwork, TRED, TRRUST, DoRothEA confidence A; PMID 12859951, 18753141]
20. CTNNB1 (Catenin beta-1) induces transcription of [this gene product] [NTNU.Curated; PMID 22560296]
21. FOXP3 (Forkhead box protein P3) regulates transcription of [this gene product] [HTRIdb; PMID 20554955]
22. LEF1 (Lymphoid enhancer-binding factor 1) induces transcription of [this gene product] [ExTRI, NTNU.Curated; PMID 22560296]
23. NFKB1 (Nuclear factor NF-kappa-B p105 subunit) induces transcription of [this gene product] [TRRUST, DoRothEA confidence D; PMID 12859951]
24. NFKBIA (NF-kappa-B inhibitor alpha) represses transcription of [this gene product] [TRRUST; PMID 12859951]
25. Binding partners, no direction known: ANXA11 [HPRD, SPIKE; PMID 10037139, 12601007, 1299619, 16189514]; ANXA2 [HPRD, SPIKE; PMID 1999197, 16189514]; CACYBP [BioGRID, HINT, HPRD, IntAct, Lit-BM-17, SPIKE; PMID 29534068, 18803400, 33961781, 12042313, 31837246, 22295074, 16189514]; GAPDH [HPRD, SPIKE; PMID 1999197, 16713569]; OFD1 [BioGRID, HINT; PMID 28765046, 33961781]; [this gene product] [HINT, HPRD, Lit-BM-17; PMID 10913138, 11937060, 23537648, 9578461]; S100B [HINT, HPRD, IntAct, Lit-BM-17, SPIKE; PMID 10913138, 29997244, 9925766, 16189514]

Intercellular roles and location: extracellular, intracellular, ligand, plasma membrane, secreted

Target: S100A6
Identifier: P06703
Protein name: Protein S100-A6